Organism: Pseudomonas aeruginosa PAO1
Location: Extracellular
Specific function: protein dimerization activity

## Gene Ontology
Function: protein dimerization activity

Protein: SDS hydrolase SdsA1 SDS hydrolase SdsA1 (changed from probable beta-lactamase) (sdsA1, PA0740); also called yjcS; sdsA1